chlorophyllide b2 (cpd46511) in ModelSEED biochemistry

formula C35H29MgN4O6, charge -1, mass 624.934; SMILES C=CC1=C(C=O)C2=[N]3->[Mg]45<-[N]6=C(C=c7c(C)c(C=C)c([n]74)=C2)[C@@H](C)[C@H](CCC(=O)[O-])C6=C2c4c(c(C)c([n]45)C=C13)C(=O)C2C(=O)OC

MetaCyc CPD-22992

Formed in:
- 2 NADPH + 2 O2 + 2 H+ + Divinyl chlorophyllide a <=> 3 H2O + 2 NADP + chlorophyllide b2 (rxn58446)
- 71-dihydroxychlorophyllide a2 <=> H2O + chlorophyllide b2 (rxn59643)
Consumed in:
- H+ + Phytyl diphosphate + chlorophyllide b2 <=> PPi + chlorophyll b2 (rxn60408)